Organism: Mus musculus

Ligands in cell-cell communication lists:
1. A2m (Alpha-2-macroglobulin-P): listed by ConnectomeDB2025; inferred from the human pair; PMID 12194978, 32541810
2. Cdnf (Cerebral dopamine neurotrophic factor): listed by OmniPath ligrecextra

Receptor: Hspa5
Protein name: Endoplasmic reticulum chaperone BiP